Mitochondrial function, features associated with mitochondrial disease and the features and consequences of mitochondrial dysfunction in autism spectrum disorder (ASD)
Mitochondrial dysfunction can connect the diverse medical symptoms associated with autism spectrum disorders. Richard E. Frye, et al. Pediatr Res. ;69(5 Pt 2):41R-47R. PMC3179978, F1

Mitochondrial function, features associated with mitochondrial disease and the features and consequences of mitochondrial dysfunction in autism spectrum disorder (ASD). The top panel outlines some of the features and metabolic markers used to diagnose mitochondrial disease. The features are divided up into those that are not typically clinically abnormal in ASD and those found to be clinically abnormal in some individuals with ASD. Features in which the association with ASD is unclear are not listed in this panel. The mitochondrion is represented diagrammatically in the middle of the figure. Glucose and fatty acids are processed through separate but overlapping pathways to create adenosine triphosphate (ATP). The fatty acid oxidation pathway, tricarboxylic acid (TCA) cycle and the pyruvate dehydrogenase complex are located within the mitochondrion matrix which is located inside the inner mitochondrial membrane. Long chain fatty acids require the carnitine shuttle to enter the mitochondrial matrix while medium and short chain fatty acids do not require the carnitine shuttle. One of the enzymes for the TCA cycle, succinate dehydrogenase, is complex II of the electron transport chain (ETC). Electron carriers, NADH and FADH2, transfer energy from the TCA cycle and fatty acid oxidation pathway to the ETC. The ETC is the final common pathway for the generation of ATP from adenosine diphosphate (ADP). The bottom panel lists some of the physiological consequences of mitochondrial dysfunction.

Possible Homo sapiens genes, matched automatically to the figure's text: WDTC1, PDC
